A lipid-related gene of Rattus norvegicus (LIPID MAPS Proteome Database).

Summary: a 17 beta-hydroxysteroid dehydrogenase type IV involved in cholesterol metabolism [RGD, Feb 2006]
Similarity: Belongs to the short-chain dehydrogenases/reductases (SDR) family
KEGG pathways: Metabolic pathways; Peroxisome; Primary bile acid biosynthesis
BioCyc pathways: bile acid biosynthesis, neutral pathway
Reactome pathways: alpha-linolenic acid (ALA) metabolism; alpha-linolenic (omega3) and linoleic (omega6) acid metabolism; Beta-oxidation of pristanoyl-CoA; Beta-oxidation of very long chain fatty acids; Bile acid and bile salt metabolism; Metabolism; Metabolism of lipids and lipoproteins; Peroxisomal lipid metabolism; Synthesis of bile acids and bile salts; Synthesis of bile acids and bile salts via 7alpha-hydroxycholesterol
GO function: oxidoreductase activity (IEA)
Domains: Glucose/ribitol dehydrogenase; HotDog domain; MaoC-like domain; NAD(P)-binding domain; SCP2 sterol-binding domain; Short-chain dehydrogenase/reductase SDR

This is Hsd17b4, hydroxysteroid (17-beta) dehydrogenase 4 (Rattus norvegicus).